4-(2-(5,6,7,8-tetrahydro-5,5,8,8-tetramethyl-2-naphthalenyl)-1-propenyl)benzoic acid
Danio rerio, Comparative Toxicogenomics Database, MeSH C038864

Effects on cell and tissue processes:
- 4-(2-(5,6,7,8-tetrahydro-5,5,8,8-tetramethyl-2-naphthalenyl)-1-propenyl)benzoic acid inhibits the reaction [triphenyl phosphate results in increased pericardium morphogenesis], in Embryo, Nonmammalian, Pericardium (PMID 29529285)
